Degradation pathway of various lignin-related compounds in S
Cloning and Sequencing of the Sphingomonas (Pseudomonas) paucimobilis Gene Essential for the O Demethylation of Vanillate and Syringate. Seiji Nishikawa, et al. Appl Environ Microbiol. 1998 Mar;64(3):836-842. PMC106335, F1

Degradation pathway of various lignin-related compounds in S. (Pseudomonas) paucimobilis SYK-6 (). The O demethylation steps of phenylmethylether are represented by solid arrows. The enzymes catalyzing each step are indicated on the figure as follows: Lig A, B, protocatechuate 4,5-dioxygenase small and large subunits, respectively (); Lig C, 4-carboxy-2-hydroxymuconate-6-semialdehyde dehydrogenase (); Lig D, arylglycerol-β-aryl ether Cα dehydrogenase (); Lig F(E), α-keto-α-arylglycerol-β-aryl ether β-etherase isozymes (, ); Lig Z, OH-DDVA dioxygenase (). OH-DDVA is converted to 5-carboxyvanillate with LigZ and LigY. Lig H, an enzyme related to the O demethylation of vanillate and syringate (this study). 5-Carboxyvanillate decarboxylase (represented by dotted arrow a) activity was detected in S. paucimobilis SYK-6 cell extract (), and 3-O-methylgallate was detected by the metabolic experiment with 5-carboxyvanillate (represented by dotted arrow b) (). The 2-pyrone-4,6-dicarboxylic acid metabolic pathway is represented according to findings from previous studies (, , , ). CHA aldolase, 4-carboxy-4-hydroxy-2-adipic acid aldolase; TCA cycle, tricarboxylic acid cycle.
